Organism: Homo sapiens

Components:
tetra-mu3-sulfido-tetrairon (CHEBI:49883)
DPH2 (2-(3-amino-3-carboxypropyl)histidine synthase subunit 2, UniProt Q9BQC3)
DPH1 (2-(3-amino-3-carboxypropyl)histidine synthase subunit 1, UniProt Q9BZG8)

EC: 2.5.1.108
Rhea reactions: RHEA:36783
Reactome: R-HSA-5358365
hu.MAP: huMAP3_07390.1
Evidence: biological system reconstruction evidence based on inference from background scientific knowledge used in manual assertion (ECO:0005547)
References: PMID 31463593, PMID 30877278

Complex: 2-(3-amino-3-carboxypropyl)histidine synthase complex
Complex Portal accession: CPX-7849
Also called: Diphthamide biosynthesis complex

Essential for the first step of biosynthesis of diphthamide, a unique post-translationally modified histidine residue on EEF2 (P13639), a GTPase that is essential in the elongation step of translation. The complex catalyzes the addition of an aminocarboxypropyl (ACP) group to a specific histidine residue in EEF2 using S-adenosylmethionine as a substrate. A small iron-containing protein DPH3 (Q96FX2) donates one Fe atom to convert the [3Fe-4S] cluster in DPH1-DPH2 to a functional [4Fe-4S] cluster during the radical-SAM enzyme catalytic cycle. the [4Fe-4S]2+ cluster in DPH1-DPH2 is reduced to [4Fe-4S]+ using dithionite as the reductant. The [4Fe-4S]+ cluster donates two electrons to SAM, cleaving it, forming an organometallic complex and releasing methylthioadenosine.The organometallic intermediate serves as a stabilized ACP radical and reacts with EEF2 to form an intermediate which is converted to the ACP-modified EEF2 product after loss of a hydrogen atom

Gene Ontology: catalytic complex (GO:1902494); peptidyl-diphthamide biosynthetic process from peptidyl-histidine (GO:0017183); 2-(3-amino-3-carboxypropyl)histidine synthase activity (GO:0090560)